Relations of Homo sapiens MIR3661 in Comparative Toxicogenomics Database, through Pathway Commons

MIR3661 is affected by Lactic Acid [PMID 30851411]; cisplatin [PMID 27392435]; sodium arsenite [PMID 34032870]; zearalenone [PMID 36828454].